Fubp1 (MGI:MGI:1196294)
GO-CAM causal activity model. Organism: Mus musculus.

Annotated activities:
- Fubp1 has RNA polymerase II cis-regulatory region sequence-specific DNA binding; input Shh; occurs in brain [direct assay: PMID 18836447]
- Fubp1 acts causally upstream of or within hematopoietic stem cell proliferation [mutant phenotype: PMID 26095368]
- Fubp1 acts causally upstream of or within somatic stem cell division [mutant phenotype: PMID 26095368]
- Fubp1 acts causally upstream of or within developmental cell growth [mutant phenotype: PMID 26095368]
- Fubp1 acts causally upstream of or within regulation of transcription by RNA polymerase II [mutant phenotype: PMID 26095368]
- Fubp1 has protein binding; input Aimp2 [physical interaction: PMID 12819782]